Auxin Metabolome Profiling in the Arabidopsis Endoplasmic Reticulum Using an Optimised Organelle Isolation Protocol
Auxin Metabolome Profiling in the Arabidopsis Endoplasmic Reticulum Using an Optimised Organelle Isolation Protocol. Ludmila Včelařová, et al. Int J Mol Sci. 2021 Sep;22(17):9370. PMC8431077, F1

Model of auxin homeostasis in Arabidopsis endoplasmic reticulum (ER). Levels of active indole-3-acetic acid (IAA) are tightly regulated via biosynthesis, transport, and metabolism. Tryptophan (TRP) is converted to IAA via the TRYPTOPHAN AMINOTRANSFERASE OF ARABIDOPSIS/YUCCA (TAA/YUC) biosynthetic pathway, in which a key intermediate is indole-3-pyruvic acid (IPyA). Members of the PIN family of auxin transporter proteins (PIN5, PIN8) and PIN-LIKES (PILS) facilitate intracellular auxin transport. PIN5 mediates auxin flux from the cytosol to the ER lumen, whereas PIN8 acts in the opposite direction. IAA is inactivated by Gretchen Hagen 3 (GH3) proteins, which catalyse the formation of IAA-amino acid conjugates (IAA-aa). ER-localised auxin amidohydrolases (IAR3, ILL2 and ILR1) catalyse the reverse reaction, hydrolysing IAA-aa to active IAA. The ER membrane is in light brown, while the nuclear membrane is in dark brown. Solid and dotted arrows indicate enzymatic conversion or transport, respectively. “?” means putative auxin transport.
